2-16:0-lysoPG (cpd25200) in ModelSEED biochemistry

formula C22H44O9P, charge -1, mass 484.0; SMILES CCCCCCCCCCCCCCCC(=O)O[C@H](CO)COP(=O)([O-])OC[C@@H](O)CO; InChIKey ODJYINYQGFIIRK-LEWJYISDSA-M

Synonyms: 2-16:0-lysophosphatidylglycerol; 2-Acyl-sn-glycero-3-phosphoglycerol (n-C16:0); 2-hexadecanoyl-sn-glycero-3-phospho-(1'-sn-glycerol)

MetaCyc CPD-8363

Formed in:
- H2O [inside] + ATP [inside] + 2-16:0-lysoPG [inside] => ADP [inside] + Phosphate [inside] + H+ [inside] + 2-16:0-lysoPG [outside] (rxn18291, EC 3.6.3.1)